TRAPPC2B: pathway-derived functional interactions
Reactome functional interaction network. Organism: Homo sapiens.

TRAPPC2B is functionally linked, without direction, to [same complex, same reaction] AREG, CD59, CNIH1, CNIH2, CNIH3, COL7A1, CTSC, CTSZ, F5, F8, FOLR1, GOLGA2, GORASP1, GOSR2, GRIA1, LMAN1, MCFD2, RAB1A, SEC13, SEC22B, SEC23A, SEC23IP, SEC24A, SEC24B, SEC24C, SEC24D, SEC31A, SERPINA1, STX5, TGFA, TMED10, TMED2, USO1.
TRAPPC2B is functionally linked, without direction, to [same complex] TRAPPC1, TRAPPC10, TRAPPC11, TRAPPC12, TRAPPC13, TRAPPC2L, TRAPPC3, TRAPPC4, TRAPPC5, TRAPPC6A, TRAPPC6B, TRAPPC8, TRAPPC9.
TRAPPC2B is functionally linked, without direction, to [same reaction] CHM, CHML, CSNK1D, GDI1, GDI2.